PRKAR1B: pathway-derived functional interactions
Reactome functional interaction network. Organism: Homo sapiens.

PRKAR1B acts on [activation] PXN.
PRKAR1B acts on and is acted on by [activation] FN1, ITGA4, ITGB1.
PRKAR1B is acted on by [catalysis] ADCY6, ADCY7, ADCY8, ADCY9.
PRKAR1B is functionally linked, without direction, to [same complex, shared input] AKAP1, AKAP10.
PRKAR1B is functionally linked, without direction, to [same complex] AKAP5, IQGAP1, PRKACA, PRKACB, PRKACG, PRKAR1A.